A glycan

Properties:
Mass: 1260.2
Composition: (GlcNAc)3 (LFuc)1 (Man)3

The glycan described above: (GlcNAc)3 (LFuc)1 (Man)3
KEGG glycan G00862

Cross-references:
CCSD
:
6467
6468
36306
42853
44669
GlyTouCan:
G69987TD
JCGGDB:
JCGG-STR008343

References:
Zhen Y et al. Characterization of glycosylation sites of the epidermal growth factor receptor. Biochemistry 42:5478-92 (2003) PMID:12731890
